# SYBU
Organism: Homo sapiens
Identifier: Q9NX95
Protein name: Syntabulin

Regulation collected from pathway and interaction resources:
1. KIF5B (Kinesin-1 heavy chain) activates SYBU [SIGNOR; PMID 15459722]
2. Binding partners, no direction known: ATXN1 [IntAct, SPIKE; PMID 32296183, 32814053, 16713569]; DTNBP1 [HINT, Lit-BM-17, SPIKE; PMID 33961781, 17043677, 26186194]

Intercellular roles and location: intracellular, transmembrane
SIGNOR pathways: Neurotransmitters release